Advanced glycation end products (AGEs) induced inflammatory cell signaling pathways
Crumbling Pathogenesis and Biomarkers for Diabetic Peripheral Neuropathy. Zhao Zhong Chong, et al. Biomedicines. 2025 Feb;13(2). PMC11853266, F4

Advanced glycation end products (AGEs) induced inflammatory cell signaling pathways. Hyperglycemia increases the production of AGEs. AGEs interact with receptors for AGEs (RAGE), resulting in the binding of the RAGE intracellular domain to diaphanous-related formin1 (Diaph1) and toll-interleukin 1 receptor domain-containing adaptor protein (TIRAP). Several downstream signaling pathways can induce NF-κB activation, including the activation of phosphatidylinositol-3-kinase (PI3K)/Akt results in the phosphorylation of IκB kinase (IKK), which phosphorylates IκB, releasing NF-κB from its IκB binding and leading to subsequent translocation of NF-κB into the nucleus. NADPH oxidase/reactive oxidative species (ROS) also activate IKK. In addition, AGE/RAGE induces the activation of Ras-mitogen-activated protein kinase (MAPK) kinase (MEK)/extracellular signal-regulated kinase (ERK). ERK can phosphorylate IκB. Small Rho GTPase proteins, including homolog family member A (RhoA), cell division control protein 42 (Cdc42), and RAS-related C3 botulinum toxin substrate 1 (Rac1), promote the activation of NF-κB by phosphorylating IκB. NF-κB in the nucleus promotes the gene transcription of proinflammatory cytokines

Candidate Homo sapiens genes, from OCR of the figure and alias matching: DIAPH1, TIRAP, RHOA, RAC1, CDC42
